Lbx1 (MGI:MGI:104867)
GO-CAM causal activity model. Organism: Mus musculus.

Annotated activities:
- Lbx1 has DNA-binding transcription factor activity [PMID 15528197]
- Lbx1 acts causally upstream of or within negative regulation of cell population proliferation [PMID 12522123]
- Lbx1 acts causally upstream of or within negative regulation of neuron differentiation (occurs in spinal cord lateral wall) [PMID 16234809]
- Lbx1 acts causally upstream of or within neuron fate determination (occurs in spinal cord roof plate; results in determination of GABAergic neuron) [PMID 16234809]
- Lbx1 acts causally upstream of or within regulation of DNA-templated transcription [PMID 15528197]
- Lbx1 acts causally upstream of or within neuron fate determination (occurs in spinal cord lateral wall; results in determination of glutamatergic neuron) [PMID 16234809]
- Lbx1 acts causally upstream of or within neuron fate determination (occurs in spinal cord lateral wall; results in determination of GABAergic neuron) [PMID 16234809]
- Lbx1 acts causally upstream of or within spinal cord motor neuron differentiation [PMID 15769945]
- Lbx1 acts causally upstream of or within neuron fate commitment (results in commitment to neuron) [PMID 12062039]
- Lbx1 acts causally upstream of or within regulation of transcription by RNA polymerase II (part of spinal cord association neuron specification) [PMID 12062038]
- Lbx1 acts causally upstream of or within heart looping [PMID 12522123]
- Lbx1 acts causally upstream of or within neuron fate determination (occurs in spinal cord roof plate; results in determination of glutamatergic neuron) [PMID 16234809]
- Lbx1 acts causally upstream of or within negative regulation of neuron differentiation (occurs in spinal cord roof plate) [PMID 16234809]
- Lbx1 has protein binding; input Tle1 [PMID 15528197]
- Lbx1 has protein binding; input Skor1 [PMID 15528197]
Other statements:
- Lbx1 (part of transcription regulator complex) [PMID 15528197]